Enzyme: nicotinate dehydrogenase
EC 1.17.1.5
Class: Oxidoreductases > Acting on CH or CH2 groups > With NAD+ or NADP+ as acceptor
Systematic name: nicotinate:NADP+ 6-oxidoreductase (hydroxylating)
Also called: nicotinic acid hydroxylase; nicotinate hydroxylase

[Reaction]
nicotinate + H2O + NADP+ = 6-hydroxynicotinate + NADPH + H+

[Reactions in KEGG]
Nicotinate + NADP+ + H2O <=> 6-Hydroxynicotinate + NADPH + H+ (R01720)

[Substrates]
nicotinate; H2O; NADP+

[Products]
6-hydroxynicotinate; NADPH; H+

[Pathways]
Nicotinate and nicotinamide metabolism (map00760)
Metabolic pathways (map01100)
Microbial metabolism in diverse environments (map01120)

[Comment]
A flavoprotein containing non-heme iron. The enzyme is capable of acting on a variety of nicotinate analogues to varying degrees, including pyrazine-2-carboxylate, pyrazine 2,3-dicarboxylate, trigonelline and 6-methylnicotinate. The enzyme from Clostridium barkeri also possesses a catalytically essential, labile selenium that can be removed by reaction with cyanide.

[Orthologs]
nicotinate dehydrogenase FAD-subunit (ndhF, K20445)
nicotinate dehydrogenase medium molybdopterin subunit (ndhM, K20448)
nicotinate dehydrogenase large molybdopterin subunit (ndhL, K20447)
nicotinate dehydrogenase small FeS subunit (ndhS, K20446)

[History]
EC 1.17.1.5 created 1972 as EC 1.5.1.13, transferred 2004 to EC 1.17.1.5

[References]
Holcenberg JS and Stadtman ER. Nicotinic acid metabolism. 3. Purification and properties of a nicotinic acid hydroxylase. J Biol Chem 244:1194-203 (1969) PMID:4388026
Gladyshev VN et al. Properties of the selenium- and molybdenum-containing nicotinic acid hydroxylase from Clostridium barkeri. Biochemistry 35:212-23 (1996) PMID:8555176
Gladyshev VN et al. Nicotinic acid hydroxylase from Clostridium barkeri: electron paramagnetic resonance studies show that selenium is coordinated with molybdenum in the catalytically active selenium-dependent enzyme. Proc Natl Acad Sci U S A 91:232-6 (1994) PMID:8278371
Dilworth GL. Occurrence of molybdenum in the nicotinic acid hydroxylase from Clostridium barkeri. Arch Biochem Biophys 221:565-9 (1983) PMID:6838209
Dilworth GL. Properties of the selenium-containing moiety of nicotinic acid hydroxylase from Clostridium barkeri. Arch Biochem Biophys 219:30-8 (1982) PMID:7181513
Nagel M and Andreesen JR. Purification and characterization of the molybdoenzymes nicotinate dehydrogenase and 6-hydroxynicotinate dehydrogenase from Bacillus niacini. Arch Microbiol 154:605-613 (1990)
